cutinase (EC 3.1.1.74): catalytic mechanism

Cutinase is a serine esterase. It hydrolyses cutin, an insoluble polyester which covers the surface of plants. It is also able to hydrolyse fatty acids esters and emulsified triacylglycerol as efficiently as lipases.
Reference protein: Cutinase 1, CUT1 (P00590) of Fusarium vanettenii (Neocosmospora pisi)
Reaction: water (CHEBI:15377) + carboxylic ester (CHEBI:33308) => alcohol (CHEBI:30879) + carboxylic acid anion (CHEBI:29067) + hydron (CHEBI:15378)

Mechanism proposal 1 (rating 3 of 3): His204 acts as a base to deprotonate Ser136 to allow its nucleophilic attack on the ester bond. His204 donates a proton to the leaving group and then activates a water molecule to allow the hydrolysis of the acylenzyme. Asp191 alters the pKa of the His204 to allow to act as an effective base in the reaction. Gln137 and Ser58 forms the oxyanion hole to stabilise the transition state.
Step 1. His204 acts as a general base activating the Ser136 hydroxyl group for nucleophilic attack on the carbonyl carbon. The third component of this catalytic triad- Asp191 acts to increase the basicity of the histidine. The oxyanion intermediate formed is stabilized by the amide groups of Gln137 and Ser58.
Step 2. The tetrahedral intermediate collapses and an alcohol is eliminated.
Step 3. His204 activates water for nucleophilic attack and another oxyanion intermediate is formed.
Step 4. The tetrahedral intermediate collapses and Ser136 is eliminated.
Chemical components: bimolecular nucleophilic addition, intermediate terminated, overall product formed, native state of enzyme regenerated, unimolecular elimination by the conjugate base, overall reactant used, intermediate formation, proton transfer
References: Fusarium solani cutinase is a lipolytic enzyme with a catalytic serine accessible to solvent (PMID:1560844); Cutinase, a lipolytic enzyme with a preformed oxyanion hole (PMID:8286366); Catalysis by Glomerella cingulata cutinase requires conformational cycling between the active and inactive states of its catalytic triad. (PMID:18983850)

Catalytic residues:
- His204 (His188 in PDB 1agy chain A, CATH 3.40.50.1820): proton acceptor, proton donor
- Asp191 (Asp175 in PDB 1agy chain A, CATH 3.40.50.1820): electrostatic stabiliser, increase basicity
- Ser136 (Ser120 in PDB 1agy chain A, CATH 3.40.50.1820): covalently attached, nucleofuge, nucleophile, proton acceptor, proton donor
- Ser58 (Ser42 in PDB 1agy chain A, CATH 3.40.50.1820), main-N: electrostatic stabiliser
- Gln137 (Gln121 in PDB 1agy chain A, CATH 3.40.50.1820), main-N: electrostatic stabiliser
